microRNA: hsa-miR-516b-5p
Species: Homo sapiens
Database: DIANA-TarBase

Experimentally supported targets (75):
AHNAK2, GRAMD1A, LY6K, PRDX5, PEG10, ARF6, OGT, APH1A, ACKR3, SNAI2, SMARCA4, PLAT, EPS8, SEC61A1, SCARB2, ZNF521, AHNAK, SSR3, SEC23A, ZMIZ1, DCTN5, KMT2A, MNT, RNPS1, RANBP2,
PRKDC, TRAP1, RUFY1, POLA2, DEK, PSMD1, SIK2, SLC7A1, PPP6R3, CEP290, RPAP1, CLTC, NCKAP1, NUFIP2, FOSB, GPX1, NACC1, ADM, PLIN2, HDLBP, ZHX1-C8orf76, SELENON, SS18, RMND5A, MTF1,
HNRNPU, ZC3H11A, HMGA2, CTNND1, H2BC8, PRRC2C, B4GALT5, H2BC7, HDAC2, TMEM209, MAP4K4, GOLGB1, EMP1, ZCCHC3, AVL9, MSL2, NR2C1, PTTG1, ZNF217, RPS6KA3, PAM, MAGED1, SRRM2, COL5A2, EEF2
